Increased, De Novo FA synthesis leads to Accumulation, Fatty acid
Key event relationship 512, AOP-Wiki
Upstream event: Increased, De Novo FA synthesis
Downstream event: Accumulation, Fatty acid

Part of:
- NR1I3 (CAR) suppression leading to hepatic steatosis (AOP 58)